ursodeoxycholate biosynthesis (bacteria) (MetaCyc pathway; reactions matched in BKMS-react)

- 7alpha-hydroxysteroid dehydrogenase (EC 1.1.1.159) [Homo sapiens HSD17B10; Mus musculus Hsd17b10; Escherichia coli K-12 hdhA]: chenodeoxycholic acid + NAD+ = 3alpha-hydroxy-7-oxo-5beta-cholan-24-oic acid + NADH
   note: natural substrates
   ids: MetaCyc RXN-16033; SABIO-RK 9929; BRENDA BS187367_WOP
- 7beta-hydroxysteroid dehydrogenase (NADP+) (EC 1.1.1.201) [Homo sapiens HSD11B1; Mus musculus Hsd11b1]: 7-ketolithocholic acid + NADPH + H+ = ursodeoxycholic acid + NADP+
   note: natural substrates
   ids: MetaCyc RXN-16034; BRENDA BS425840
Gene names in square brackets are Swiss-Prot proteins with that EC number.